Caption: Schematic representation of I3M-induced apoptosis in HCT116 colon cancer cells. I3M is regarded as a cell permeable anti-cancer agent. It downregulates Ras activation and ultimately increases p53 levels in HCT116 p53+/+ cells. Increased p53 levels are associated with substantial ROS production in HCT116 p53+/+ cells, which ultimately stimulates CHOP-mediated DR5 expression. Additionally, I3M increases the expression of TRAIL, which ligates with its specific receptor, DR5, initiating the apoptotic pathway.
Paper: p53-Mediated Oxidative Stress Enhances Indirubin-3′-Monoxime-Induced Apoptosis in HCT116 Colon Cancer Cells by Upregulating Death Receptor 5 and TNF-Related Apoptosis-Inducing Ligand Expression. Matharage Gayani Dilshara, et al. Antioxidants (Basel). 2019 Oct;8(10):423. PMC6826553, Figure 7
Pathway figure: Schematic representation of I3M-induced apoptosis in HCT116 colon cancer cells
